Methyl Parathion
Hyalella azteca, Comparative Toxicogenomics Database, MeSH D008743

Interactions in context:
- [Atrazine co-treated with Methyl Parathion] results in decreased activity of ACHE protein (PMID 12109753)
